# NAT complex

Organism: Homo sapiens

## Subunits
Cyclin-C (CCNC, UniProt P24863). Component of the Mediator complex, a coactivator involved in regulated gene transcription of nearly all RNA polymerase II-dependent genes. Mediator functions as a bridge to convey information from gene-specific regulatory proteins to the basal RNA polymerase II transcription machinery. Mediator is recruited to promoters by direct interactions with regulatory proteins and serves as a scaffold for the assembly of a functional preinitiation complex with RNA polymerase II and the general transcription factors. Binds to and activates cyclin-dependent kinase CDK8 that phosphorylates the CTD (C-terminal domain) of the large subunit of RNA polymerase II (RNAp II), which may inhibit the formation of a transcription initiation complex.
Cell division protein kinase 8 (CDK8, UniProt P49336), EC 2.7.11.22; 2.7.11.23. Component of the Mediator complex, a coactivator involved in regulated gene transcription of nearly all RNA polymerase II-dependent genes. Mediator functions as a bridge to convey information from gene-specific regulatory proteins to the basal RNA polymerase II transcription machinery. Mediator is recruited to promoters by direct interactions with regulatory proteins and serves as a scaffold for the assembly of a functional preinitiation complex with RNA polymerase II and the general transcription factors. Phosphorylates the CTD (C-terminal domain) of the large subunit of RNA polymerase II (RNAp II), which may inhibit the formation of a transcription initiation complex. Phosphorylates CCNH leading to down-regulation of the TFIIH complex and transcriptional repression. Recruited through interaction with MAML1 to hyperphosphorylate the intracellular domain of NOTCH, leading to its degradation
Mediator of RNA polymerase II transcription subunit 10 (MED10, UniProt Q9BTT4). Component of the Mediator complex, a coactivator involved in the regulated transcription of nearly all RNA polymerase II-dependent genes. Mediator functions as a bridge to convey information from gene-specific regulatory proteins to the basal RNA polymerase II transcription machinery. Mediator is recruited to promoters by direct interactions with regulatory proteins and serves as a scaffold for the assembly of a functional preinitiation complex with RNA polymerase II and the general transcription factors.
Mediator of RNA polymerase II transcription subunit 14 (MED14, UniProt O60244). Component of the Mediator complex, a coactivator involved in the regulated transcription of nearly all RNA polymerase II-dependent genes. Mediator functions as a bridge to convey information from gene-specific regulatory proteins to the basal RNA polymerase II transcription machinery. Mediator is recruited to promoters by direct interactions with regulatory proteins and serves as a scaffold for the assembly of a functional preinitiation complex with RNA polymerase II and the general transcription factors.
Mediator of RNA polymerase II transcription subunit 21 (MED21, UniProt Q13503). Component of the Mediator complex, a coactivator involved in the regulated transcription of nearly all RNA polymerase II-dependent genes. Mediator functions as a bridge to convey information from gene-specific regulatory proteins to the basal RNA polymerase II transcription machinery. Mediator is recruited to promoters by direct interactions with regulatory proteins and serves as a scaffold for the assembly of a functional preinitiation complex with RNA polymerase II and the general transcription factors.
Mediator of RNA polymerase II transcription subunit 23 (MED23, UniProt Q9ULK4). Required for transcriptional activation subsequent to the assembly of the preinitiation complex (By similarity). Component of the Mediator complex, a coactivator involved in the regulated transcription of nearly all RNA polymerase II-dependent genes. Mediator functions as a bridge to convey information from gene-specific regulatory proteins to the basal RNA polymerase II transcription machinery. Mediator is recruited to promoters by direct interactions with regulatory proteins and serves as a scaffold for the assembly of a functional preinitiation complex with RNA polymerase II and the general transcription factors. Required for transcriptional activation by adenovirus E1A protein. Required for ELK1-dependent transcriptional activation in response to activated Ras signaling.
Mediator of RNA polymerase II transcription subunit 6 (MED6, UniProt O75586). Component of the Mediator complex, a coactivator involved in the regulated transcription of nearly all RNA polymerase II-dependent genes. Mediator functions as a bridge to convey information from gene-specific regulatory proteins to the basal RNA polymerase II transcription machinery. Mediator is recruited to promoters by direct interactions with regulatory proteins and serves as a scaffold for the assembly of a functional preinitiation complex with RNA polymerase II and the general transcription factors.